DCC mediated attractive signaling

Organism: Homo sapiens
Source: Reactome R-HSA-418885

Parent pathway: Netrin-1 signaling

The DCC family includes DCC and neogenin in vertebrates. DCC is required for netrin-induced axon attraction. DCC is a transmembrane protein lacking any identifiable catalytic activity. Protein tyrosine kinase 2/FAK and src family kinases bind constitutively to the cytoplasmic domain of DCC and their activation couples to downstream intracellular signaling complex that directs the organization of actin.
References, PMID: 15494733, 11817894, 8861902, 15557120, 15574733, 17254765, 15960985, 9950216, 12149262

Steps in order:

Reaction 1: DCC interaction with Netrin-1
Netrin-1 promotes attraction of the commissural neurons to midline cells. It is secreted in the ventral midline (also known as the floor plate). The transmembrane DCC receptor is a Netrin-1 receptor, involved in the attractive effects of Netrin-1. Contact-dependent mechanisms promote extension of growth cones across the floor plate to the contralateral side, whereupon growth cones acquire sensitivity to the midline repellent Slit and grow away from the midline.
Netrin-1 binds directly to the fifth Fibronectin III motif of DCC, thereby inducing DCC clustering through the association between the DCC P3 domains, a process required for an attractive response.
Reaction: DCC [plasma membrane] + NTN1 [extracellular region] => DCC:NTN1 [plasma membrane]
Where:
  DCC:NTN1 = complex of DCC, NTN1
References, PMID: 25123307, 8861902, 9950216
Leads to: step 2
Leads on, in another pathway, to: DCC interaction with SIAH2 (in Netrin-1 signaling); ROBO3.1 binds DCC (in Regulation of commissural axon pathfinding by SLIT and ROBO); DCC interaction with SIAH1 (in Netrin-1 signaling)

Reaction 2: Netrin-1 induced DCC clustering
Netrin binding to DCC causes DCC clustering via its P3 domain in the cytoplasmic region and mediates attractive signaling.
Reaction: DCC:NTN1 + DCC => NTN1:DCC oligomer
Takes place in: plasma membrane
Where:
  NTN1:DCC oligomer = complex of DCC:NTN1, DCC
References, PMID: 15494734, 25123307, 8861902, 15960985
Leads to: step 3
Leads on, in another pathway, to: PITPalpha binds DCC (in Role of second messengers in netrin-1 signaling)

Reaction 3: FADK1 interaction with DCC
The carboxy (C) terminal domain of FADK1 interacts with the C-terminal P3 domain of DCC. This FADK1-DCC interaction is required for Netrin-1 to stimulate tyrosine phosphorylation and activation of FADK1.
Reaction: NTN1:DCC oligomer [plasma membrane] + PTK2 [cytosol] => NTN1:DCC oligomer:PTK2 [plasma membrane]
Where:
  NTN1:DCC oligomer:PTK2 = complex of NTN1:DCC oligomer, PTK2
References, PMID: 15494734
Leads to: step 4

Reaction 4: Phosphorylation of FADK1
FADK1 interacts with the C-terminal P3 domain of DCC complexed with Netrin-1, and undergoes tyrosine phosphorylation and activation. Netrin-1-DCC binding thus leads to the autophosphorylation of tyrosine 393 in FADK1.
Reaction: NTN1:DCC oligomer:PTK2 [plasma membrane] + ATP [cytosol] => ADP [cytosol] + Netrin-1:DCC oligomer:pFADK1 [plasma membrane]
Enzyme or catalyst: NTN1:DCC oligomer:PTK2 [plasma membrane], protein tyrosine kinase activity (active unit: PTK2) (EC 2.7.10.2)
Where:
  Netrin-1:DCC oligomer:pFADK1 = complex of NTN1:DCC oligomer, p-Y397-PTK2
  p-Y397-PTK2: with O4'-phospho-L-tyrosine at 397
References, PMID: 15494733
Leads to: step 5

Reaction 5: Recruitment of Src and Fyn to DCC:FADK1
Activated (phosphorylated) FADK1 acts as a scaffold and recruits src tyrosine kinases Src and Fyn to DCC. These tyrosine kinases phosphorylate DCC which is critical for Netrin-1 signaling.
Reaction: MyrG-p-Y419-SRC,MyrG-p-Y420-FYN + Netrin-1:DCC oligomer:pFADK1 => Netrin1:DCC oligomer:pPTK2:Fyn/src
Takes place in: plasma membrane
Where:
  MyrG-p-Y419-SRC,MyrG-p-Y420-FYN = any of MyrG-p-Y419-SRC, MyrG-p-Y420-FYN-1
  MyrG-p-Y419-SRC: with N-myristoylglycine at 2, O4'-phospho-L-tyrosine at 419
  MyrG-p-Y420-FYN-1: with N-myristoylglycine at 2, O4'-phospho-L-tyrosine at 420
  Netrin1:DCC oligomer:pPTK2:Fyn/src = complex of MyrG-p-Y419-SRC,MyrG-p-Y420-FYN, Netrin-1:DCC oligomer:pFADK1
References, PMID: 15494734, 15494732, 15557120
Leads to: step 6

Reaction 6: Phosphorylation of DCC by Fyn
Netrin-1 stimulates phosphorylation of DCC on serine, threonine, and tyrosine residues. The experimental data suggest that tyrosine phosphorylation of DCC is a prerequisite step for DCC phosphorylation on serine and threonine residues. Fyn initiates the phosphorylation of the tyrosine residue 1420 in the DCC cytoplasmic domain. This phosphorylation of DCC in turn facilitates the DCC-Fyn interaction, forming a positive reinforcement cycle.
Reaction: Netrin1:DCC oligomer:pPTK2:Fyn/src [plasma membrane] + 2 ATP [cytosol] => 2 ADP [cytosol] + Netrin-1:pDCC dimer:pFAK:Src/Fyn [plasma membrane]
Enzyme or catalyst: Netrin1:DCC oligomer:pPTK2:Fyn/src [plasma membrane], protein tyrosine kinase activity (active unit: Fyn) (EC 2.7.10.2)
Where:
  Netrin-1:pDCC dimer:pFAK:Src/Fyn = complex of MyrG-p-Y419-SRC,MyrG-p-Y420-FYN, Netrin-1:pDCC dimer:pFADK1
  Netrin-1:pDCC dimer:pFADK1 = complex of p-Y397-PTK2, Netrin-1:pDCC dimer
  Netrin-1:pDCC dimer = complex of 2 p-Y1420-DCC, NTN1
  p-Y1420-DCC: with O4'-phospho-L-tyrosine at 1420
References, PMID: 15494734, 18253061, 15557120
Leads to: step 7

Reaction 7: DCC interacting NCK-1
DCC interacts with the SH3/SH2 adaptor NCK1 in commissural neurons. This interaction is direct and requires the SH3 but not SH2 domains of NCK1. NCK1 can recruit Rac, Cdc42 and their effectors Pak and N-WASP to the activated receptor, thereby providing a direct link between DCC, Rho GTPases and numerous downstream signaling components that regulate the actin cytoskeleton.
Reaction: NCK1 [cytosol] + Netrin-1:pDCC dimer:pFAK:Src/Fyn [plasma membrane] => Netrin-1:pDCC oligomer:pFAK:Fyn:NCK1 [plasma membrane]
Where:
  Netrin-1:pDCC oligomer:pFAK:Fyn:NCK1 = complex of NCK1, Netrin-1:pDCC dimer:pFAK:Src/Fyn
References, PMID: 12149262
Leads to: step 8

Reaction 8: RhoGTPase GEF's recruited to DCC
When Netrin-1 binds to the DCC-NCK1 complex, a conformational change in NCK1 promotes interaction between the SH2 domain proteins, leading to recruitment and activation of RhoGEFs DOCK180 and Trio. These GEFs mediate Netrin-1 signaling in axon outgrowth and guidance through their ability to activate Rac1 and Cdc42.
Reaction: DOCK1,TRIO [cytosol] + Netrin-1:pDCC oligomer:pFAK:Fyn:NCK1 [plasma membrane] => Netrin:DCC oligomer:pFAK:Fyn:Nck-1:Rho GEFs DOCK/Trio [plasma membrane]
Where:
  DOCK1,TRIO = any of DOCK1, TRIO
  Netrin:DCC oligomer:pFAK:Fyn:Nck-1:Rho GEFs DOCK/Trio = complex of DOCK1,TRIO, Netrin-1:pDCC oligomer:pFAK:Fyn:NCK1
References, PMID: 18066058, 11817894, 15788770, 18212043, 12149262
Leads to: step 9, step 11

Reaction 9: Activation of Cdc42
RhoGEF complexed with Netrin-1-DCC induces guanine nucleotide exchange by Cdc42, activating it. Activated Cdc42 activates N-WASP, which promotes the nucleation of F-actin via the Arp2/3 complex. Netrin-1, via DCC, influences cellular motility by regulating actin-based membrane extension through the activation of Cdc42.
Reaction: CDC42:GDP [cytosol] + GTP [cytosol] + Netrin:DCC oligomer:pFAK:Fyn:Nck-1:Rho GEFs DOCK/Trio [plasma membrane] => Active Cdc42 bound to Netrin:DCC complex [plasma membrane] + GDP [cytosol]
Enzyme or catalyst: Netrin:DCC oligomer:pFAK:Fyn:Nck-1:Rho GEFs DOCK/Trio [plasma membrane], guanyl-nucleotide exchange factor activity (active unit: DOCK1,TRIO)
Where:
  CDC42:GDP = complex of CDC42, GDP
  Active Cdc42 bound to Netrin:DCC complex = complex of CDC42-GTP, Netrin:DCC oligomer:pFAK:Fyn:Nck-1:Rho GEFs DOCK/Trio
  CDC42-GTP = complex of GTP, CDC42
References, PMID: 11817894, 15788770
Leads to: step 10
Leads on, in another pathway, to: RAC1 and CDC42 activate PAK2 (in RHO GTPases activate PAKs); RAC1 and CDC42 activate PAK3 (in RHO GTPases activate PAKs); Activation of PAKs by RAC1 and CDC42 (in CD28 dependent Vav1 pathway)

Reaction 10: Recruitment and activation of N-WASP by Cdc42
The adaptor protein Nck-1 binds to DCC and recruits Rac-1, Cdc42 and their effectors PAK-1 and N-WASP to the activated receptor. Both Cdc42 and Nck-1 are activators of N-WASP. Cdc42 in its active GTP bound form binds to the CRIB domain of N-WASP and this interaction along with PIP2 results in the activation of N-WASP. Nck-1 activate N-WASP via binding of its SH3 domain to the proline rich domain of N-WASP. Nck-1 also possess an SH2 domain that associates directly with activated tyrosine kinase receptors which can phosphorylate N-WASP.
Reaction: Active Cdc42 bound to Netrin:DCC complex [plasma membrane] + PIP2 [plasma membrane] + WASL [cytosol] => NTN1:DCC:NCK1:CDC42:GTP:Active N-WASP:PIP2 [plasma membrane]
Where:
  PIP2 = 1-phosphatidyl-1D-myo-inositol 4,5-bisphosphate(5-)
  NTN1:DCC:NCK1:CDC42:GTP:Active N-WASP:PIP2 = complex of Active Cdc42 bound to Netrin:DCC complex, WASL, PIP2
References, PMID: 15040784, 10995436

Reaction 11: Activation of Rac1
Rho GEF's DOCK180 and Trio directly associate with DCC, activate Rac-1 on DCC stimulation and cause cell spreading.
Reaction: GTP [cytosol] + RAC1:GDP [cytosol] + Netrin:DCC oligomer:pFAK:Fyn:Nck-1:Rho GEFs DOCK/Trio [plasma membrane] => Active Rac1 bound to Netrin-1-DCC complex [plasma membrane] + GDP [cytosol]
Enzyme or catalyst: Netrin:DCC oligomer:pFAK:Fyn:Nck-1:Rho GEFs DOCK/Trio [plasma membrane], guanyl-nucleotide exchange factor activity (active unit: DOCK1,TRIO)
Where:
  RAC1:GDP = complex of GDP, RAC1
  Active Rac1 bound to Netrin-1-DCC complex = complex of RAC1:GTP, Netrin:DCC oligomer:pFAK:Fyn:Nck-1:Rho GEFs DOCK/Trio
  RAC1:GTP = complex of GTP, RAC1
References, PMID: 18066058, 18212043
Leads to: step 12
Leads on, in another pathway, to: RAC1 and CDC42 activate PAK2 (in RHO GTPases activate PAKs); RAC1 and CDC42 activate PAK3 (in RHO GTPases activate PAKs); Activation of PAKs by RAC1 and CDC42 (in CD28 dependent Vav1 pathway)

Reaction 12: Recruitment of ABLIM to the plasma membrane
Unc-115/AbLIM is a key regulator of lamellipodia and filopodia in the growth cone during axon pathfinding and acts downstream of Rac GTPase signaling. It acts as a scaffold to recruit other actin-modulating complexes involved in lamellipodia and filopodia. Unc-115/AbLIM is locally recruited to the plasma membrane by activated Rac1 and subsequently dephosphorylated on serine 617. Dephosphorylated Unc-115/AbLIM then might interact with other molecules at the plasma membrane to induce formation of lamellipodia and filopodia by reorganization of the actin cytoskeleton.
Reaction: Active Rac1 bound to Netrin-1-DCC complex [plasma membrane] + ABLIM [cytosol] => Netrin-1:DCC:pFyn:Nck:Rac1-GTP:Ablim [plasma membrane]
Where:
  ABLIM = any of ABLIM1, ABLIM2, ABLIM3
  Netrin-1:DCC:pFyn:Nck:Rac1-GTP:Ablim = complex of Active Rac1 bound to Netrin-1-DCC complex, ABLIM
References, PMID: 15923631, 12526772, 15960985

Participating genes (14): ABLIM1, ABLIM2, ABLIM3, CDC42, DCC, DOCK1, FYN, NCK1, NTN1, PTK2, RAC1, SRC, TRIO, WASL